Pterin-4-alpha-carbinolamine dehydratase
Organism: Homo sapiens
Source: UniProt family, family

Members (2):
- PCBD1, PCBD2